SMG7: pathway-derived functional interactions
Reactome functional interaction network. Organism: Homo sapiens.

- SMG7 is acted on by [activation, same complex, shared input] PPP2CA, PPP2R1A, PPP2R2A, UPF1.
- SMG7 is functionally linked, without direction, to [same complex, shared input] CASC3, EIF4A3, EIF4G1, ETF1, FAU, GSPT1, GSPT2, MAGOH, MAGOHB, NCBP1, NCBP2, PABPC1, RBM8A, RNPS1, RPL10, RPL10A, RPL11, RPL12, RPL13, RPL13A, RPL14, RPL15, RPL17, RPL18, RPL18A, RPL19, RPL21, RPL22, RPL23, RPL23A, RPL24, RPL26, RPL27, RPL27A, RPL28, RPL29, RPL3, RPL30, RPL31, RPL32, RPL34, RPL35, RPL35A, RPL36, RPL36A, RPL37, RPL37A, RPL38, RPL39, RPL4, RPL41, RPL5, RPL6, RPL7, RPL7A, RPL8, RPL9, RPLP0, RPLP1, RPLP2, RPS10, RPS11, RPS12, RPS13, RPS14, RPS15, RPS15A, RPS16, RPS17, RPS18, RPS19, RPS2, RPS20, RPS21, RPS23, RPS24, RPS25, RPS26, RPS27, RPS27A, RPS28, RPS29, RPS3, RPS3A, RPS4X, RPS4Y1, RPS5, RPS6, RPS7, RPS8, RPS9, RPSA, SMG5, SMG6, UBA52, UPF2, UPF3A, UPF3B.
- SMG7 is functionally linked, without direction, to [shared input] DCP1A, PNRC2, SMG1, SMG8, SMG9.